An enzyme class
Reactions measured:
- 3 O2 + 2 Protoporphyrinogen IX <-> 6 H2O + 2 Protoporphyrin
- 3 O2 + Protoporphyrinogen IX <-> 3 H2O2 + Protoporphyrin
- 3 O2 + Coproporphyrinogen III <-> 3 H2O2 + Coproporphyrin III
- 3 O2 + Mesoporphyrinogen IX <-> 3 H2O2 + Mesoporphyrin IX

EC 1.3.3.4, protoporphyrinogen oxidase (SABIO-RK enzyme)
Other names: protoporphyrinogen-IX:oxygen oxidoreductase; protoporphyrinogen IX oxidase; protoporphyrinogenase; PPO; Protox; HemG; HemY
Class: Oxidoreductases > Acting on the CH-CH group of donors > With oxygen as acceptor